Target: GABAA receptor γ1 subunit
Class: ligand-gated ion channel
Family: GABAA receptors
Genes: human GABRG1; mouse Gabrg1; rat Gabrg1

Ligands:
1. TBPS (channel blocker, non-selective; human)
2. picrotoxin (channel blocker, non-selective; human)